CNN2
Organism: Homo sapiens
Identifier: Q99439
Protein name: Calponin-2

Regulation collected from pathway and interaction resources:
- Signalling regulators without a cited paper, each acts on CNN2: SRC [PhosphoSite, iPTMnet]
- AR (Androgen receptor) regulates transcription of CNN2 [HTRIdb; PMID 20610535]
- CTNNB1 (Catenin beta-1) induces transcription of CNN2 [TFactS; PMID 12782598]
- Phosphorylation at Tyr12 by SRC [PhosphoSite]

Intercellular roles and location: ecm, extracellular, intracellular